MNXR203149: reaction in the MetaNetX namespace

Reaction: diphosphate + NK13650 C + H(+) + AMP = L-aspartate + NK13650 D + ATP
Mass and charge balanced.

The same reaction in each source database:
- Rhea 80263: NK13650 D + L-aspartate + ATP = NK13650 C + ADP + phosphate + H(+)
